2-Acyl-sn-glycero-3-phosphoglycerol tetradec-7-enoyl (cpd15345) in ModelSEED biochemistry

formula C20H38O9P, charge -1, mass 453.0

BiGG 2agpg141

Formed in:
- 2-Acyl-sn-glycero-3-phosphoglycerol tetradec-7-enoyl [outside] <=> 2-Acyl-sn-glycero-3-phosphoglycerol tetradec-7-enoyl [inside] (rxn07955)
- H2O + Phosphatidylglycerol ditetradec-7-enoyl <=> H+ + tetradecenoate + 2-Acyl-sn-glycero-3-phosphoglycerol tetradec-7-enoyl (rxn09139, EC 3.1.1.32)
Consumed in:
- ATP + tetradecenoate + 2-Acyl-sn-glycero-3-phosphoglycerol tetradec-7-enoyl <=> PPi + AMP + Phosphatidylglycerol ditetradec-7-enoyl (rxn07962, EC 2.3.1.40)
- 2-Acyl-sn-glycero-3-phosphoglycerol tetradec-7-enoyl + Phosphatidylglycerol ditetradec-7-enoyl <=> Glycerophosphoglycerol + acyl phosphatidylglycerol tetradec-7-enoyl (rxn08833)
- H2O + 2-Acyl-sn-glycero-3-phosphoglycerol tetradec-7-enoyl <=> H+ + Glycerophosphoglycerol + tetradecenoate (rxn08847, EC 3.1.1.5)